1-anteisopentadecanoyl-sn-glycerol 3-phosphate (cpd15675) in ModelSEED biochemistry

formula C18H36O7P, charge -1, mass 395.0

Formed in:
- Glycerol-3-phosphate + fa4coa <=> CoA + 1-anteisopentadecanoyl-sn-glycerol 3-phosphate (rxn10209, EC 2.3.1.15)
Consumed in:
- fa4coa + 1-anteisopentadecanoyl-sn-glycerol 3-phosphate <=> CoA + H+ + 1,2-dianteisopentadecanoyl-sn-glycerol 3-phosphate (rxn10218, EC 2.3.1.51)